Reaction: 2-(alpha-Hydroxyethyl)thiamine diphosphate (MNXM1091700) + pyruvate (MNXM23) = (2S)-2-acetolactate (MNXM1103847) + thiamine diphosphate (MNXM256)
Not balanced or not checked.
Compounds:
- 2-(alpha-Hydroxyethyl)thiamine diphosphate (MNXM1091700; biggM:2hetdp)
- pyruvate (MNXM23; chebi:15361), C3H3O3, charge -1, SMILES CC(=O)C(=O)[O-]
- (2S)-2-acetolactate (MNXM1103847; chebi:58476), C5H7O4, charge -1, SMILES CC(=O)[C@](C)(O)C(=O)[O-]
- thiamine diphosphate (MNXM256; chebi:58937), C12H16N4O7P2S, charge -2, SMILES CC1=NC(N)=C(C[N+]2=CSC(CCOP(=O)([O-])OP(=O)([O-])[O-])=C2C)C=N1

The same reaction in each source database:
- BiGG: (S)-2-Acetolactate + H+ + Thiamine diphosphate = Pyruvate + 2-(alpha-Hydroxyethyl)thiamine diphosphate

Names: Acetolactate synthase

Source identifiers: BiGG ACLSb_1
MetaNetX MNXR154213
